MNXR123050: RXN-9881.c

Reaction: NADH + 1,2,3-trichlorobenzene + H(+) + O2 = NAD(+) + (1R,2S)-3,4,5-trichlorocyclohexa-3,5-diene-1,2-diol
Mass and charge balanced.
Compounds:
- NADH (MNXM10; chebi:57945), C21H27N7O14P2, charge -2, SMILES NC(=O)C1=CN([C@@H]2O[C@H](COP(=O)([O-])OP(=O)([O-])OC[C@H]3O[C@@H](N4C=NC5=C4N=CN=C5N)[C@H](O)[C@@H]3O)[C@@H](O)[C@H]2O)C=CC1
- 1,2,3-trichlorobenzene (MNXM13819; chebi:35289), C6H3Cl3, charge 0, SMILES ClC1=CC=CC(Cl)=C1Cl
- H(+) (MNXM1; mnx:PROTON), H, charge 1, SMILES [H+]
- O2 (MNXM735438; chebi:15379), O2, charge 0, SMILES O=O
- NAD(+) (MNXM8; chebi:57540), C21H26N7O14P2, charge -1, SMILES NC(=O)C1=CC=C[N+]([C@@H]2O[C@H](COP(=O)([O-])OP(=O)([O-])OC[C@H]3O[C@@H](N4C=NC5=C4N=CN=C5N)[C@H](O)[C@@H]3O)[C@@H](O)[C@H]2O)=C1
- (1R,2S)-3,4,5-trichlorocyclohexa-3,5-diene-1,2-diol (MNXM9523; metacycM:CPD-10628), C6H5Cl3O2, charge 0, SMILES O[C@@H]1C(Cl)=C(Cl)C(Cl)=C[C@@H]1O
EC numbers: 1.14.12.26 (chlorobenzene dioxygenase)

The same reaction in each source database:
- MetaCyc RXN-9881: 1,2,3-trichlorobenzene + dioxygen + NADH + H+ => (1R,2S)-3,4,5-trichlorocyclohexa-3,5-diene-1,2-diol + NAD+
- ModelSEED rxn25908 (RXN-9881.c): NADH + O2 + H+ + 1,2,3-Trichlorobenzene = NAD + 1,2,3-trichlorobenzene dihydrodiol
